Complex: PAC1-PAC2 complex
Species: Homo sapiens
Database: CORUM
Description: 20S proteasome assembly is orchestrated by two distinct pairs of chaperones in mammals, the PAC1-PAC2 complex and the PAC3-PAC4 complex.
Functions: protein folding; protein stabilization; protein-containing complex assembly
Cell line: HEK293T cells
Purification: anti tag coimmunoprecipitation
Reference: PMID 16251969

Subunits (2):
- PSMG2 (proteasome assembly chaperone 2): Proteasome assembly chaperone 2; 1 copies
- PSMG1 (proteasome assembly chaperone 1): Proteasome assembly chaperone 1; 1 copies
